# Parathyroid hormone (gene PTH, UniProt P01270, HMDBP02068, locus 11p15.3-p15.1); also called PTH, Parathormone, Parathyrin

Organism: Homo sapiens
Location: Secreted
General function: Involved in hormone activity
Specific function: PTH elevates calcium level by dissolving the salts in bone and preventing their renal excretion
Domains: Parathyroid (PF01279)

## Associated metabolites
Calcium

## Gene Ontology
Component: extracellular region
Function: binding; protein binding; receptor binding; hormone activity

## References
PMID 15489334, PMID 15340161, PMID 6950381, PMID 6220408, PMID 7829495, PMID 4833516, PMID 4521809, PMID 728431, PMID 1125201, PMID 4474131, PMID 4721748, PMID 2069952, PMID 8344299, PMID 7797503, PMID 10623601, PMID 2212001, PMID 10523031, PMID 18056632